D-Amino-Acids (cpd26810) in ModelSEED biochemistry

formula C2H4NO2R, charge 0; SMILES *[C@@H]([NH3+])C(=O)[O-]

Synonyms: D-alpha-amino acid; a D-amino acid

MetaCyc D-Amino-Acids

Formed in:
- H2O + Protein-With-N-Terminal-D-AminoAcids <=> H+ + D-Amino-Acids + Peptides (rxn18032, EC 3.4.11.19)
- H2O + 2 H+ + N-Carbamoyl-D-Amino-Acids <=> CO2 + NH3 + D-Amino-Acids (rxn18169, EC 3.5.1.77)
- H2O + H+ + N-ACYL-D-AMINO-ACID <=> Acids + D-Amino-Acids (rxn18171, EC 3.5.1.81)
- L-Amino-Acids <=> D-Amino-Acids (rxn19158, EC 5.1.1.10)
- NH3 + 2 H+ + 2 e- + 2-Oxo-carboxylates <=> H2O + D-Amino-Acids (rxn26442)
- H2O + Protein-With-N-Terminal-D-AminoAcids <=> N-Terminal amino acid + D-Amino-Acids (rxn44472, EC 3.4.11.19)
- H2O + D-aminoacyl-tRNAs <=> D-Amino-Acids + tRNAs (rxn45352)
- H2O + H+ + N-ACYL-D-AMINO-ACID <=> Carboxylates + D-Amino-Acids (rxn48282, EC 3.5.1.81)
- NH3 [inside] + 2 H+ [inside] + 2 e- [outside] + 2-Oxo-carboxylates [inside] <=> H2O [inside] + D-Amino-Acids [inside] (rxn59147)
Consumed in:
- Acetyl-CoA + D-Amino-Acids <=> CoA + H+ + N-Acetyl-D-amino acid (rxn19364, EC 2.3.1.36)
- H2O + O2 + D-Amino-Acids <=> NH3 + H2O2 + 2-Oxo-carboxylates (rxn19365, EC 1.4.3.3)
- H2O + Acceptor + D-Amino-Acids <=> NH3 + H+ + 2-Oxo-carboxylates + Donor-H2 (rxn19383, EC 1.4.99.1)
- H2O + D-Amino-Acids + ETR-Quinones <=> NH3 + 2-Oxo-carboxylates + ETR-Quinols (rxn21474, EC 1.4.5.1)
- H2O [inside] + D-Amino-Acids [inside] + ETR-Quinones [outside] <=> NH3 [inside] + 2-Oxo-carboxylates [inside] + ETR-Quinols [outside] (rxn58781)